Terfve2012 - Signalling in liver cancer - logical model (BioModels MODEL1506260000)

Publication: PMID 23079107

Publication: CellNOptR: a flexible toolkit to train protein signaling networks to data using multiple logic formalisms. | Terfve C, Cokelaer T, Henriques D, MacNamara A, Goncalves E, Morris MK, van Iersel MP, Lauffenburger DA, Saez-Rodriguez J | BMC systems biology , 0/ 2012 , Volume 6 , pages: 133 , PubMed ID: 23079107 | European Bioinformatics Institute, Wellcome Trust Genome Campus, Cambridge CB10 1SD, UK. | BACKGROUND: Cells process signals using complex and dynamic networks. Studying how this is performed in a context and cell type specific way is essential to understand signaling both in physiological and diseased situations. Context-specific medium/high throughput proteomic data measured upon perturbation is now relatively easy to obtain but formalisms that can take advantage of these features to build models of signaling are still comparatively scarce. RESULTS: Here we present CellNOptR, an open-source R software package for building predictive logic models of signaling networks by training networks derived from prior knowledge to signaling (typically phosphoproteomic) data. CellNOptR features different logic formalisms, from Boolean models to differential equations, in a common framework. These different logic model representations accommodate state and time values with increasing levels of detail. We provide in addition an interface via Cytoscape (CytoCopteR) to facilitate use and integration with Cytoscape network-based capabilities. CONCLUSIONS: Models generated with this pipeline have two key features. First, they are constrained by prior knowledge about the network but trained to data. They are therefore context and cell line specific, which results in enhanced predictive and mechanistic insights. Second, they can be built using different logic formalisms depending on the richness of the available data. Models built with CellNOptR are useful tools to understand how signals are processed by cells and how this is altered in disease. They can be used to predict the effect of perturbations (individual or in combinations), and potentially to engineer therapies that have differential effects/side effects depending on the cell type or context.


Species
- a20
- TGFa
- map3k1
- rac
- nik
- egfr
- IRS1s
- AKT
- pdk1
- sos
- pp2a
- jak2
- ras
- tlr4
- jak1
- map3k7
- rasgap
- STAT11
- shc
- STAT33
- pip2
- STAT3
- pip3
- mkk4
- STAT13
- erk12n
- nfkbn
- casp9
- Ikb
- IFNgr
- mTOR
- sitpec
- JNK12
- IKK
- IL1a
- mdm2
- pak
- GSK3
- cJUN
- STAT1n
- p53
- IGF1
- traf6
- PI3K
- STAT3n
- LPS
- erk12
- p38
- elk1
- TNFa
- ck2
- grb2
- p38n
- atf1
- prak
- atf2
- igfr
- STAT1
- ask1
- cot
- msk12
- HSP27
- IFNg
- CREB
- irs1t
- nfkb
- p90RSKn
- p70S6
- IL6r
- IL6
- cfos
- p90RSK
- mkk7
- mkk6
- HistH3
- traf2
- mkk3
- tnfr
- raf1
- il1r
- JNK12n
- MEK12

Logical rules
- AKT: level 1 if pdk1 >= 1 or pp2a < 1; otherwise 0
   inputs: pdk1 (activates), pp2a (inhibits)
- CREB: level 1 if msk12 >= 1 or p90RSKn >= 1; otherwise 0
   inputs: msk12 (activates), p90RSKn (activates)
- GSK3: level 1 if AKT >= 1; otherwise 0
   inputs: AKT (activates)
- HSP27: level 1 if prak >= 1; otherwise 0
   inputs: prak (activates)
- HistH3: level 1 if msk12 >= 1; otherwise 0
   inputs: msk12 (activates)
- IFNgr: level 1 if IFNg >= 1; otherwise 0
   inputs: IFNg (activates)
- IKK: level 1 if nik >= 1 or map3k1 >= 1 or cot >= 1; otherwise 0
   inputs: nik (activates), map3k1 (activates), cot (activates)
- IL6r: level 1 if IL6 >= 1; otherwise 0
   inputs: IL6 (activates)
- IRS1s: level 1 if erk12 >= 1 or mTOR >= 1; otherwise 0
   inputs: erk12 (activates), mTOR (activates)
- Ikb: level 1 if IKK >= 1; otherwise 0
   inputs: IKK (activates)
- JNK12: level 1 if mkk4 >= 1 or mkk7 >= 1; otherwise 0
   inputs: mkk4 (activates), mkk7 (activates)
- JNK12n: level 1 if JNK12 >= 1; otherwise 0
   inputs: JNK12 (activates)
- MEK12: level 1 if raf1 >= 1 or traf6 >= 1; otherwise 0
   inputs: raf1 (activates), traf6 (activates)
- PI3K: level 1 if irs1t >= 1 or egfr >= 1 or ras >= 1 or tnfr >= 1; otherwise 0
   inputs: irs1t (activates), egfr (activates), ras (activates), tnfr (activates)
- STAT1: level 1 if jak1 >= 1; otherwise 0
   inputs: jak1 (activates)
- STAT11: level 1 if STAT1 >= 1; otherwise 0
   inputs: STAT1 (activates)
- STAT13: level 1 if STAT3 >= 1 or STAT1 >= 1; otherwise 0
   inputs: STAT3 (activates), STAT1 (activates)
- STAT1n: level 1 if p38n >= 1 or STAT11 >= 1 or erk12n >= 1; otherwise 0
   inputs: p38n (activates), STAT11 (activates), erk12n (activates)
- STAT3: level 1 if jak2 >= 1; otherwise 0
   inputs: jak2 (activates)
- STAT33: level 1 if STAT3 >= 1; otherwise 0
   inputs: STAT3 (activates)
- STAT3n: level 1 if STAT33 >= 1 or erk12n >= 1; otherwise 0
   inputs: STAT33 (activates), erk12n (activates)
- ask1: level 1 if traf2 >= 1; otherwise 0
   inputs: traf2 (activates)
- atf1: level 1 if msk12 >= 1; otherwise 0
   inputs: msk12 (activates)
- atf2: level 1 if p38n >= 1 or JNK12n >= 1; otherwise 0
   inputs: p38n (activates), JNK12n (activates)
- cJUN: level 1 if JNK12n >= 1 or ck2 >= 1; otherwise 0
   inputs: JNK12n (activates), ck2 (activates)
- casp9: level 1 if AKT < 1; otherwise 0
   inputs: AKT (inhibits)
- cfos: level 1 if elk1 >= 1 or p90RSKn >= 1 or cJUN >= 1; otherwise 0
   inputs: elk1 (activates), cJUN (activates), p90RSKn (activates)
- cot: level 1 if AKT >= 1; otherwise 0
   inputs: AKT (activates)
- egfr: level 1 if TGFa >= 1; otherwise 0
   inputs: TGFa (activates)
- elk1: level 1 if p38n >= 1 or JNK12n >= 1 or erk12n >= 1; otherwise 0
   inputs: p38n (activates), JNK12n (activates), erk12n (activates)
- erk12: level 1 if MEK12 >= 1; otherwise 0
   inputs: MEK12 (activates)
- erk12n: level 1 if erk12 >= 1; otherwise 0
   inputs: erk12 (activates)
- grb2: level 1 if shc >= 1 or egfr >= 1; otherwise 0
   inputs: shc (activates), egfr (activates)
- igfr: level 1 if IGF1 >= 1; otherwise 0
   inputs: IGF1 (activates)
- il1r: level 1 if IL1a >= 1; otherwise 0
   inputs: IL1a (activates)
- irs1t: level 1 if igfr >= 1 or IRS1s < 1; otherwise 0
   inputs: igfr (activates), IRS1s (inhibits)
- jak1: level 1 if IFNgr >= 1 or egfr >= 1; otherwise 0
   inputs: IFNgr (activates), egfr (activates)
- jak2: level 1 if IL6r >= 1; otherwise 0
   inputs: IL6r (activates)
- mTOR: level 1 if AKT >= 1; otherwise 0
   inputs: AKT (activates)
- map3k1: level 1 if rac >= 1 or sitpec >= 1 or ras >= 1; otherwise 0
   inputs: rac (activates), sitpec (activates), ras (activates)
- map3k7: level 1 if traf2 >= 1 or traf6 >= 1; otherwise 0
   inputs: traf2 (activates), traf6 (activates)
- mdm2: level 1 if AKT < 1; otherwise 0
   inputs: AKT (inhibits)
- mkk3: level 1 if map3k7 >= 1; otherwise 0
   inputs: map3k7 (activates)
- mkk4: level 1 if map3k1 >= 1 or ask1 >= 1 or map3k7 >= 1; otherwise 0
   inputs: map3k1 (activates), ask1 (activates), map3k7 (activates)
- mkk6: level 1 if map3k7 >= 1; otherwise 0
   inputs: map3k7 (activates)
- mkk7: level 1 if map3k1 >= 1 or ask1 >= 1 or map3k7 >= 1; otherwise 0
   inputs: map3k1 (activates), ask1 (activates), map3k7 (activates)
- msk12: level 1 if p38n >= 1 or erk12n >= 1; otherwise 0
   inputs: p38n (activates), erk12n (activates)
- nfkb: level 1 if Ikb >= 1; otherwise 0
   inputs: Ikb (activates)
- nfkbn: level 1 if nfkb >= 1; otherwise 0
   inputs: nfkb (activates)
- nik: level 1 if map3k7 >= 1; otherwise 0
   inputs: map3k7 (activates)
- p38: level 1 if mkk3 >= 1 or mkk4 >= 1 or mkk6 >= 1; otherwise 0
   inputs: mkk3 (activates), mkk4 (activates), mkk6 (activates)
- p38n: level 1 if p38 >= 1; otherwise 0
   inputs: p38 (activates)
- p53: level 1 if mdm2 >= 1 or JNK12n >= 1; otherwise 0
   inputs: mdm2 (activates), JNK12n (activates)
- p70S6: level 1 if erk12 >= 1 or pdk1 >= 1 or mTOR >= 1; otherwise 0
   inputs: erk12 (activates), pdk1 (activates), mTOR (activates)
- p90RSK: level 1 if MEK12 >= 1; otherwise 0
   inputs: MEK12 (activates)
- p90RSKn: level 1 if p90RSK >= 1; otherwise 0
   inputs: p90RSK (activates)
- pak: level 1 if rac >= 1 or AKT < 1; otherwise 0
   inputs: rac (activates), AKT (inhibits)
- pdk1: level 1 if pip3 >= 1; otherwise 0
   inputs: pip3 (activates)
- pip3: level 1 if pip2 >= 1 or PI3K >= 1; otherwise 0
   inputs: PI3K (activates), pip2 (activates)
- prak: level 1 if erk12 >= 1 or mkk3 >= 1 or p38 >= 1; otherwise 0
   inputs: erk12 (activates), mkk3 (activates), p38 (activates)
- rac: level 1 if PI3K >= 1; otherwise 0
   inputs: PI3K (activates)
- raf1: level 1 if pak >= 1 or ras >= 1; otherwise 0
   inputs: pak (activates), ras (activates)
- ras: level 1 if sos >= 1 or rasgap < 1 or AKT < 1; otherwise 0
   inputs: sos (activates), rasgap (inhibits), AKT (inhibits)
- rasgap: level 1 if egfr >= 1; otherwise 0
   inputs: egfr (activates)
- shc: level 1 if igfr >= 1 or egfr >= 1; otherwise 0
   inputs: igfr (activates), egfr (activates)
- sitpec: level 1 if traf6 >= 1; otherwise 0
   inputs: traf6 (activates)
- sos: level 1 if erk12 < 1 or grb2 >= 1; otherwise 0
   inputs: grb2 (activates), erk12 (inhibits)
- tlr4: level 1 if LPS >= 1; otherwise 0
   inputs: LPS (activates)
- tnfr: level 1 if TNFa >= 1; otherwise 0
   inputs: TNFa (activates)
- traf2: level 1 if tnfr >= 1; otherwise 0
   inputs: tnfr (activates)
- traf6: level 1 if a20 < 1 or il1r >= 1 or tlr4 >= 1; otherwise 0
   inputs: il1r (activates), tlr4 (activates), a20 (inhibits)